N-Methylserotonin (cpd03716) in ModelSEED biochemistry

formula C11H15N2O, charge 1, mass 191.0; SMILES C[NH2+]CCc1c[nH]c2ccc(O)cc12; InChIKey ASUSBMNYRHGZIG-UHFFFAOYSA-O

KEGG C06212; BiGG nmthsrtn

Formed in:
- S-Adenosyl-L-methionine + Serotonin <=> S-Adenosyl-homocysteine + H+ + N-Methylserotonin (rxn02083, EC 2.1.1.49)
Consumed in:
- S-Adenosyl-L-methionine + N-Methylserotonin => S-Adenosyl-homocysteine + H+ + Bufotenin (rxn12178, EC 2.1.1.49)